Regulated entity: CD151
Type: protein
Organism: Homo sapiens
Identifier: P48509
Protein name: CD151 antigen

Curated causal relations that act on it:
SP1 (Transcription factor Sp1) increases the expression of CD151 by transcriptional regulation (indirect).
  Evidence (PMID 20149781; Homo sapiens): SP1 is required for basal activation and chromatin accessibility of CD151 promoter in liver cancer cells.